Relations of Homo sapiens RALBP1 in Comparative Toxicogenomics Database, through Pathway Commons
Gene-to-gene relations here were derived automatically, often by joining two papers through a shared chemical. They need not mean that one gene acts on the other.

RALBP1 catalyses a step that follows the step catalysed by ABCB1 [PMID 15386349, 15861398]; ABCG2 [PMID 15386349, 19232821]; AKR1B1 [PMID 15386349, 37257577]; SLC22A4 [PMID 15386349, 37453608]; SLC22A5 [PMID 15386349, 37453608]; SLC29A4 [PMID 15386349, 37453608]; SLC9A1 [PMID 15386349].
RALBP1 has its expression controlled by INS [PMID 28628672].
RALBP1 has its state changed by PRKCA [PMID 16087181, 17706599, 23312004].
RALBP1 is affected by (S)-colchicine [PMID 15386349]; 17beta-hydroxy-5alpha-androstan-3-one [PMID 29581250]; 3,4-dichloroaniline [PMID 24172598]; 3-isobutyl-1-methyl-7H-xanthine [PMID 28628672]; 4,4'-sulfonyldiphenol [PMID 28628672]; ATP [PMID 15386349]; Arsenic Trioxide [PMID 29633893]; CGP 52608 [PMID 28238834]; FR900359 [PMID 37730182]; N(alpha)-methyl-L-tryptophan [PMID 31054353]; Selenium [PMID 19244175]; Vitamin E [PMID 19244175]; aflatoxin B1 [PMID 27153756]; atrazine [PMID 22378314]; benzo[a]pyrene [PMID 27901495]; bisphenol A [PMID 28628672]; bisphenol F [PMID 28628672]; caffeine [PMID 35688186]; cisplatin [PMID 27392435]; copper(II) sulfate [PMID 19549813]; coumarin [PMID 35688186]; dexamethasone [PMID 28628672]; fulvestrant [PMID 31601247]; hexadecanoic acid [PMID 28073184]; indometacin [PMID 28628672].
RALBP1 is affected by quercetin [PMID 35688186]; silicon dioxide [PMID 34973136]; sodium arsenite [PMID 30528433]; sunitinib [PMID 31533062]; urethane [PMID 28818685]; valproic acid [PMID 25979313, 29154799].
RALBP1 is in a complex with RORA.